Drug: Tripelennamine hydrochloride (USP)
KEGG drug D02091
Also called: PBZ-SR (TN)

Properties
- Formula: C16H21N3. HCl
- Exact mass: 291.1502
- Mol weight: 291.82

Efficacy
- Antiallergic, H1 receptor antagonist

Targets
- HRH1

Pathways of the targets
- Calcium signaling pathway (hsa04020)
- Neuroactive ligand-receptor interaction (hsa04080)

Interactions
- CYP inhibition: CYP2D6

Class
- Anti-allergic agent
- DG01557  Histamine receptor antagonist
- DG01482  Histamine receptor H1 antagonist
- Metabolizing enzyme inhibitor
- DG01645  CYP2D6 inhibitor

Classification
- Anatomical Therapeutic Chemical (ATC) classification > D DERMATOLOGICALS > D04 ANTIPRURITICS, INCL. ANTIHISTAMINES, ANESTHETICS, ETC. > D04A ANTIPRURITICS, INCL. ANTIHISTAMINES, ANESTHETICS, ETC. > D04AA Antihistamines for topical use > D04AA04 Tripelennamine
- Anatomical Therapeutic Chemical (ATC) classification > R RESPIRATORY SYSTEM > R06 ANTIHISTAMINES FOR SYSTEMIC USE > R06A ANTIHISTAMINES FOR SYSTEMIC USE > R06AC Substituted ethylene diamines > R06AC04 Tripelennamine
- Risk category of Japanese OTC drugs > Second-class OTC drugs > Inorganic and organic chemicals > Tripelennamine
- Drug groups > Anti-allergic agent > DG01557  Histamine receptor antagonist > DG01482  Histamine receptor H1 antagonist > DG00383  Tripelennamine
- Drug groups > Metabolizing enzyme inhibitor > DG01645  CYP2D6 inhibitor > DG00383  Tripelennamine
- Target-based classification of drugs > G Protein-coupled receptors > Rhodopsin family > Histamine > HRH1
- Drug metabolizing enzymes and transporters [br08309.html] > Drug metabolizing enzymes

Comment
- Phenbenzamine derivative
- ATC code: D04AA04 R06AC04
- Chemical structure group: DG00383

Cross-references
- CAS: 154-69-8
- PubChem: 7849152
- LigandBox: D02091
- J-GLOBAL: J243.968I
